Canonical and non-canonical TGFB signaling
Transforming growth factor β signaling in uterine development and function. Qinglei Li. J Anim Sci Biotechnol. 2014;5(1):52. PMC4255921, Figure 1

Canonical and non-canonical TGFβ signaling. In the canonical pathway, TGFβ ligands bind to serine/threonine kinase type II and type I receptors and phosphorylate R-SMADs, which form heteromeric complexes with SMAD4 and translocate into the nucleus to regulate gene transcription. The non-canonical pathway generally refers to the SMAD-independent pathway such as PI3K-AKT, ERK1/2, p38, and JNK pathways. Recent studies have identified an “R-SMAD-dependent but SMAD4-independent” non-canonical pathway that regulates miRNA maturation.

Text mining of the figure suggests these Homo sapiens genes: SMAD4, DROSHA, SMAD2
